phospholipase c delta in phospholipid associated cell signaling
Signed pathway graph from BioCarta. Organism: Homo sapiens.
Genes (4): ADRA1B, DLC1, PLCD1, TGM2

PIP2 activates or gives rise to (+) IP3; DAG
IP3 activates or gives rise to (+) PLCD1
guanosine 5`-triphosphate activates or gives rise to (+) nucleoside diphosphate; TGM2
ADRA1B activates or gives rise to (+) TGM2
TGM2 activates or gives rise to (+) PLCD1; nucleoside diphosphate
Ca2+ activates or gives rise to (+) PLCD1
DLC1 activates or gives rise to (+) PLCD1
PLCD1 activates or gives rise to (+) DAG